# spore protease
KEGG ortholog K06012
Symbol: gpr
EC: 3.4.24.78

## Functional classification
- KEGG Orthology (KO) > Brite Hierarchies > Protein families: metabolism > Peptidases and inhibitors
- Enzymes > 3. Hydrolases > 3.4  Acting on peptide bonds (peptidases) > 3.4.24  Metalloendopeptidases > 3.4.24.78  gpr endopeptidase
- Peptidases and inhibitors > Aspartic peptidases > Family A25: gpr protease family

## Genes in model organisms
- Bacillus subtilis subsp. subtilis 168: gpr

## References
- Nessi C et al. Structure and mechanism of action of the protease that degrades small, acid-soluble spore proteins during germination of spores of Bacillus species. J Bacteriol 180:5077-84 (1998) PMID:9748439
- Sussman MD and Setlow P. Cloning, nucleotide sequence, and regulation of the Bacillus subtilis gpr gene, which codes for the protease that initiates degradation of small, acid-soluble  proteins during spore germination. J Bacteriol 173:291-300 (1991) PMID:1840582
